Organism: Homo sapiens

Regulation collected from pathway and interaction resources:
AR (Androgen receptor) regulates transcription of [this gene product] [HTRIdb; PMID 20610535]

Intercellular roles and location: intracellular, transmembrane

Target: LINC02915
Identifier: Q8N8G6
Protein name: Putative uncharacterized protein encoded by LINC02915